A compound

Properties
- Formula: C8H14N2O5
- Exact mass: 218.0903
- Mol weight: 218.21

Reactions
- D-Alanine + L-Glutamine <=> Ammonia + this compound (R01149, EC 2.3.2.14)

This compound is gamma-L-Glutamyl-D-alanine.
KEGG compound C03738
Also called: L-gamma-Glutamyl-D-alanine

Cross-references
- PubChem: 6501
- ChEBI: 16834
- J-GLOBAL: J1.287.707B
